Pathway: malonyl-CoA biosynthesis
Organism: Salmonella typhimurium (strain LT2 / SGSC1412 / ATCC 700720)

Class: Lipid metabolism

Sub-pathway: malonyl-CoA from acetyl-CoA
Step 1 of 1: Acetyl-coenzyme A carboxylase carboxyl transferase subunit alpha, gene accA (STM0232), UniProt P0A1C3, EC 2.1.3.15
  N(6)-carboxybiotinyl-L-lysyl-[protein] + acetyl-CoA = N(6)-biotinyl-L-lysyl-[protein] + malonyl-CoA [RHEA:54728]
  Location: Cytoplasm
  Evidence for the pathway: by sequence model
Step 1 of 1: Acetyl-coenzyme A carboxylase carboxyl transferase subunit beta, gene accD (STM2366), UniProt Q7CQ41, EC 2.1.3.15
  N(6)-carboxybiotinyl-L-lysyl-[protein] + acetyl-CoA = N(6)-biotinyl-L-lysyl-[protein] + malonyl-CoA [RHEA:54728]
  Cofactors: Zn(2+)
  Location: Cytoplasm
  Evidence for the pathway: by sequence model
